Relations of Homo sapiens RFK in Comparative Toxicogenomics Database, through Pathway Commons
Pathway Commons computed the links between genes from records about chemicals. Many just mean that two genes share a chemical or a treatment in the cited papers.

RFK catalyses a step that precedes the step catalysed by GSTA1 [PMID 8886613, 9084911, 15946636, 21308351]; GSTA2 [PMID 9084911, 9877184, 15946636, 21308351]; GSTA4 [PMID 14727915, 21308351]; GSTM1 [PMID 6095330, 7826396, 8886613, 9084911, 9545290, 10973735 and 1 more]; GSTM2 [PMID 8924604, 10858281, 21308351]; GSTM3 [PMID 9545290, 21308351]; GSTP1 [PMID 7826396, 8886613, 9877184, 21308351]; GSTT1 [PMID 14727918, 21308351]; GSTZ1 [PMID 1846734, 21308351]; MPO [PMID 21308351].
RFK changes the state of ABCC1 [PMID 15579473, 21308351]; AKR1B1 [PMID 11306073, 21308351]; ALB [PMID 21308351, 23791970]; AS3MT [PMID 21308351, 22955273, 25349987]; ATF4 [PMID 21308351, 24515801]; BID [PMID 16219905, 21308351]; CASP3 [PMID 12140745, 18594523, 21308351, 24036456]; CASP7 [PMID 21308351, 24515801]; CASP8 [PMID 21308351, 24515801]; CCL2 [PMID 10919993, 21308351]; CCL5 [PMID 10919993, 21308351]; CXCL8 [PMID 10919993, 20457211, 21308351]; CYP3A4 [PMID 18206979, 21308351]; GAPDH [PMID 21308351, 21827172]; GSTA1 [PMID 12147362, 21308351]; GSTA3 [PMID 15454730, 15595823, 21308351]; GSTM1 [PMID 21308351, 22085405]; GSTZ1 [PMID 9396740, 11327815, 12852784, 15173170, 21308351]; HRAS [PMID 9345283, 21308351]; IFNG [PMID 17079650, 18214930, 21308351]; IL10 [PMID 18214930, 21308351]; IL13 [PMID 17079650, 18214930, 21308351]; IL4 [PMID 18214930, 21308351]; IL6 [PMID 17079650, 21308351]; MMP2 [PMID 15147517, 21308351].
RFK changes the state of MMP9 [PMID 15147517, 17015178, 21308351]; NDUFA9 [PMID 21308351, 25526675]; NFKB1 [PMID 17640567, 21308351]; PARP1 [PMID 14660655, 16112521, 21308351, 24036456, 24515801, 26887594]; PTK2 [PMID 12140745, 14660655, 17640567, 18594523, 21300145, 21308351]; RELA [PMID 17640567, 21308351]; SIRT1 [PMID 21308351]; SOD1 [PMID 21308351, 31162603]; TNF [PMID 17079650, 21308351]; TP53 [PMID 12807757, 21308351].
RFK controls consumption of chelidonine [PMID 21308351]; ethanol [PMID 21308351].
RFK controls production of FAD [PMID 21308351]; FMN [PMID 21308351]; glutathione [PMID 21308351].
RFK has its expression controlled by ESR2 [PMID 19059307]; INS [PMID 28628672]; NOG [PMID 27188386].
RFK is affected by (-)-demecolcine [PMID 23649840]; 3-isobutyl-1-methyl-7H-xanthine [PMID 28628672]; 4,4'-sulfonyldiphenol [PMID 28628672]; Gold [PMID 25523186]; aflatoxin B1 [PMID 30157460]; all-trans-retinoic acid [PMID 33167477]; benzo[a]pyrene diol epoxide I [PMID 20382639, 26238291]; bisphenol A [PMID 28628672]; carbamazepine [PMID 25979313]; cyclosporin A [PMID 25562108]; dexamethasone [PMID 28628672]; diazinon [PMID 22964155]; dorsomorphin [PMID 27188386]; doxorubicin [PMID 29803840]; ethyl methanesulfonate [PMID 23649840]; formaldehyde [PMID 23649840]; hydrogen peroxide [PMID 18951874]; indometacin [PMID 28628672]; isotretinoin [PMID 20436886]; lead(0) [PMID 28903495]; methyl methanesulfonate [PMID 23649840, 26011545]; methylmercury chloride [PMID 28001369]; paracetamol [PMID 22230336, 29067470, 33387578]; phenylmercury acetate [PMID 26272509, 27188386]; raloxifene hydrochloride [PMID 14699072, 19059307].
RFK is affected by sodium arsenite [PMID 30528433]; tamoxifen [PMID 14699072, 19059307]; theophylline [PMID 18951874]; trichostatin A [PMID 26272509, 27188386]; valproic acid [PMID 17292431, 17963808, 23179753, 25979313, 27188386, 28001369 and 1 more].